Organism: Bacillus velezensis (strain DSM 23117 / BGSC 10A6 / LMG 26770 / FZB42) (Bacillus amyloliquefaciens subsp. plantarum)

Sub-pathway: L-methionine from L-homocysteine (MetE route)
Step 1 of 1: 5-methyltetrahydropteroyltriglutamate--homocysteine methyltransferase, gene metE (RBAM_013040), UniProt A7Z3U1, EC 2.1.1.14
  5-methyltetrahydropteroyltri-L-glutamate + L-homocysteine = tetrahydropteroyltri-L-glutamate + L-methionine [RHEA:21196]
  Cofactors: Zn(2+)
  Function: Catalyzes the transfer of a methyl group from 5-methyltetrahydrofolate to homocysteine resulting in methionine formation.
  Evidence for the pathway: by sequence model

Sub-pathway: O-acetyl-L-homoserine from L-homoserine
Step 1 of 1: Homoserine O-acetyltransferase, gene metAA (RBAM_020050), UniProt A7Z5U1, EC 2.3.1.31
  L-homoserine + acetyl-CoA = O-acetyl-L-homoserine + CoA [RHEA:13701]
  Location: Cytoplasm
  Function: Transfers an acetyl group from acetyl-CoA to L-homoserine, forming acetyl-L-homoserine.
  Evidence for the pathway: by sequence model

Pathway: L-methionine biosynthesis via de novo pathway (amino-acid biosynthesis) in Bacillus velezensis (strain DSM 23117 / BGSC 10A6 / LMG 26770 / FZB42) (Bacillus amyloliquefaciens subsp. plantarum).
